# NADH-ubiquinone oxidoreductase chain 1 (gene ND1, UniProt Q45LV6, BMDBP00311)

Organism: Bos taurus
Type: enzyme
General function: Energy production and conversion

## Associated metabolites
Ubiquinol; QH2; NADH; Ubiquinone; Ubiquinol-6